Reaction: H(+) (MNXM1) + 1,1-dichloroethene (MNXM5399) + O2 (MNXM735438) + NADPH (MNXM738702) = NADP(+) (MNXM5) + 1,1-Dichloroethylene epoxide (MNXM6570) + H2O (WATER)
Mass and charge balanced.
Compounds:
- H(+) (MNXM1; mnx:PROTON), H, charge 1, SMILES [H+]
- 1,1-dichloroethene (MNXM5399; chebi:34031), C2H2Cl2, charge 0, SMILES C=C(Cl)Cl
- O2 (MNXM735438; chebi:15379), O2, charge 0, SMILES O=O
- NADPH (MNXM738702; chebi:57783), C21H26N7O17P3, charge -4, SMILES NC(=O)C1=CN([C@@H]2O[C@H](COP(=O)([O-])OP(=O)([O-])OC[C@H]3O[C@@H](N4C=NC5=C4N=CN=C5N)[C@H](OP(=O)([O-])[O-])[C@@H]3O)[C@@H](O)[C@H]2O)C=CC1
- NADP(+) (MNXM5; chebi:58349), C21H25N7O17P3, charge -3, SMILES NC(=O)C1=CC=C[N+]([C@@H]2O[C@H](COP(=O)([O-])OP(=O)([O-])OC[C@H]3O[C@@H](N4C=NC5=C4N=CN=C5N)[C@H](OP(=O)([O-])[O-])[C@@H]3O)[C@@H](O)[C@H]2O)=C1
- 1,1-Dichloroethylene epoxide (MNXM6570; chebi:34032), C2H2Cl2O, charge 0, SMILES ClC1(Cl)CO1
- H2O (WATER; mnx:WATER), H2O, charge 0, SMILES [H]O[H]

The same reaction in each source database:
- KEGG: 1,1-Dichloroethylene + NADPH + Oxygen + H+ <=> 1,1-Dichloroethylene epoxide + NADP+ + H2O
- ModelSEED: NADPH + O2 + H+ + Vinylidene chloride = H2O + NADP + 2,2-Dichlorooxirane
- VMH: O2 + h + Nicotinamide adenine dinucleotide phosphate - reduced + 1,1-Dichloroethylene => Water + Nicotinamide adenine dinucleotide phosphate + 1,1-Dichloroethylene Epoxide

Names: 1,1-dichloroethylene,NADPH:oxygen oxidoreductase (RH-hydroxylating or -epoxidizing); 1,1-dichloroethylene, NADPH:oxygen oxidoreductase (RH-hydroxylating or -epoxidizing); 1,1-Dichloroethylene, NADPH:oxygen oxidoreductase (RH-hydroxylating; R07089; or -epoxidizing); unspecific monooxygenase
EC numbers: 1.14.14.-; 1.14.14.1 (unspecific monooxygenase)
Source identifiers: KEGG R07089, ModelSEED rxn04892, VMH HMR_7091
MetaNetX MNXR110797
